RHEA:88519: N-(propanoyl)-L-tryptophan + ATP = 2-alkyl-4-[(1H-indol-3-yl)methyl]-4,5-dihydro-1,3-oxazol-5-one + AMP + diphosphate

Participants:
- N-(propanoyl)-L-tryptophan [N-(propanoyl)-L-tryptophan(1-)]: CHEBI:747647; formula C14H15N2O3, charge -1
- ATP [ATP(4−)]: CHEBI:30616; formula C10H12N5O13P3, charge -4; SMILES Nc1ncnc2c1ncn2[C@@H]1O[C@H](COP(=O)([O-])OP(=O)([O-])OP(=O)([O-])[O-])[C@@H](O)[C@H]1O
- 2-alkyl-4-[(1H-indol-3-yl)methyl]-4,5-dihydro-1,3-oxazol-5-one [2-ethyl-4-[(1H‐indol-3-yl)methyl]-4,5-dihydro-1,3-oxazol‐5-one]: CHEBI:747700; formula C14H14N2O2, charge 0
- AMP [adenosine 5'-monophosphate(2−)]: CHEBI:456215; formula C10H12N5O7P, charge -2; SMILES Nc1ncnc2c1ncn2[C@@H]1O[C@H](COP(=O)([O-])[O-])[C@@H](O)[C@H]1O
- diphosphate [diphosphate(3−)]: CHEBI:33019; formula HO7P2, charge -3; SMILES O=P([O-])([O-])OP(=O)([O-])O
Status: approved, chemically balanced.
Specific form of: an N-(fatty acyl)-L-tryptophan + ATP = 2-alkyl-4-[(1H-indol-3-yl)methyl]-4,5-dihydro-1,3-oxazol-5-one + AMP + diphosphate (RHEA:88275)

Literature: PMID:41429352
